Curated chemical-gene interactions, Comparative Toxicogenomics Database
Organism: organism not stated

Interactions in context:
- [SLC3A1 protein binds to SLC7A9 protein] which results in increased uptake of the compound (PMID 15466402)
- [SLC3A1 protein binds to SLC7A9 protein] which results in increased uptake of the compound analog (PMID 15466402)

Compound: 2-amino-3-(2-amino-2-carboxyethylsulfanyl-mercuricsulfanyl)-propionic acid (MeSH C494607)
